Pathway or functional system: Photosystem I
Organism: Bacteria and Archaea
Source: COG database 2024

Orthologous groups:
- PsaA: Photosystem I reaction center subunit A1, PsaA (COG5701; category energy production and conversion; PMID 11687205, 11418848; PDB 4KT0)
- PsaB: Photosystem I reaction center subunit A2, PsaB (COG5702; category energy production and conversion; PMID 11687205, 11418848; PDB 4KT0)
- PsaC: Photosystem I reaction center iron-sulfur center subunit VII, PsaC (COG5703; category energy production and conversion; PMID 11687205; PDB 4KT0)
- PsaD: Photosystem I reaction center subunit II, PsaD (COG5704; category energy production and conversion; PMID 11418848; PDB 4KT0)
- PsaE: Photosystem I reaction center subunit IV, PsaE (COG5705; category energy production and conversion; PMID 11418848; PDB 4KT0)
- PsaF: Photosystem I reaction center subunit III, PsaF (COG5706; category energy production and conversion; PMID 11418848; PDB 4KT0)
- PsaI: Photosystem I reaction center subunit VIII, PsaI (COG5707; category energy production and conversion; PMID 11418848; PDB 4L6V)
- PsaJ: Photosystem I reaction center subunit IX, PsaJ (COG5708; category energy production and conversion; PMID 11418848; PDB 4KT0)
- PsaK: Photosystem I reaction center subunit X, PsaK (COG5709; category energy production and conversion; PMID 11418848; PDB 4KT0)
- PsaL: Photosystem I reaction center subunit XI, PsaL (COG5710; category energy production and conversion; PMID 11418848; PDB 4L6V)
- PsaM: Photosystem I reaction center subunit XII, PsaM (COG5711; category energy production and conversion; PMID 11418848; PDB 4KT0)
- Ycf4: Photosystem I assembly protein Ycf4 (COG5712; category energy production and conversion)
- Ycf3: Photosystem I assembly protein Ycf3, contains TPR repeats (COG5713; category energy production and conversion)
- Ycf37: Photosystem I assembly protein Ycf37, contains TPR repeats (COG5714; category energy production and conversion)
- Ycf33: Photosystem I auxiliary component Ycf33, involved in cyclic electron transport (COG5715; category energy production and conversion)
- LHCA5: Photosystem I light harvesting complex protein, LHCA5/LHCA6/HLI5/Ycf17 family (COG5743; category energy production and conversion; PMID 30850819, 30670590; PDB 6IJJ)
- PsaX: Photosystem I protein PsaX (COG5745; category energy production and conversion; PMID 29414678)
